Transport systems of one family in the Transporter Classification Database (α-Type Channels).

Ferritin of 173 aas and possibly 1 TMS. Globular ferritin displays excellent membrane-insertion capacity and stable transmembrane ionic current owing to its hydrophobic four-fold channels and hydrophilic three-fold channels. The ionic current rectification and voltage-gating characteristics were discovered in single-ferritin ionic current measurement (Yin et al. 2025). Notably, the ferritin was used as a nanopore sensor, by which the high resolution discrimination of L-cysteine, L-homocysteine, and cysteine-containing dipeptides with the assistance of equivalent Cu2+ was achieved. The mechanistic studies by multiple controlled experiments and quantum mechanics/all-atom/coarse-grained multiscale MD simulations reveal that analytes are synergistically captured by His114, Cys126, and Glu130 within the C3 channel, causing blockage signals. The promising ferritin nanopore sensor provides a guide to discovering new protein nanopores without shape restrictions (Yin et al. 2025).
  Example: Ferritin of Stichopus japonicus (Sea cucumber)
  Substrates: iron atom
  Protein: Q2QJV4 - Ferritin - Stichopus japonicus (Sea cucumber)

Ferritin, light chain of 175 aas/heavy chain of 182 aas. It stores iron in a soluble, non-toxic, readily available form. Important for iron homeostasis. Iron is taken up in the ferrous form and deposited as ferric hydroxides after oxidation. It also plays a role in delivery of iron to cells and mediates iron uptake in capsule cells of the developing kidney. Delivery to lysosomes by the cargo receptor NCOA4 for autophagic degradation and release or iron has been documented.
  Example: Ferritin of Equus caballus (Horse)
  Substrates: iron atom
  Proteins: FTL (P02791) - Ferritin light chain - Equus caballus (Horse) - 1 TMS; FTH1 (Q8MIP0) - Ferritin heavy chain - Equus caballus (Horse) - Cytoplasm

Ferritin, FlnA or RsgA, of 165 aas.
  Example: FlnA of E. coli
  Substrates: iron atom
  Protein: ftnA (P0A998) - Bacterial non-heme ferritin - Escherichia coli (strain K12) - Cytoplasm

Name of this entry: The Globular Ferritin Nanopore Sensor (GFNS) Family (TC 1.A.155).